MNXR159486: Metabolism (Formation/Degradation) of LysArgLeu

Reaction: L-leucine (MNXM1106761) + L-lysine (MNXM1364268) + L-arginine (MNXM739527) = 2 H(+) (MNXM1) + Lys-Arg-Leu (MNXM744781) + 2 H2O (WATER)
Mass and charge balanced.
Compounds:
- L-leucine (MNXM1106761; chebi:57427), C6H13NO2, charge 0, SMILES CC(C)C[C@H]([NH3+])C(=O)[O-]
- L-lysine (MNXM1364268; chebi:32551), C6H15N2O2, charge 1, SMILES [NH3+]CCCC[C@H]([NH3+])C(=O)[O-]
- L-arginine (MNXM739527; chebi:32682), C6H15N4O2, charge 1, SMILES NC(=[NH2+])NCCC[C@H]([NH3+])C(=O)[O-]
- H(+) (MNXM1; mnx:PROTON), H, charge 1, SMILES [H+]
- Lys-Arg-Leu (MNXM744781; chebi:159725), C18H37N7O4, charge 0, SMILES CC(C)C[C@H](NC(=O)[C@H](CCCN=C(N)N)NC(=O)[C@@H](N)CCCCN)C(=O)O
- H2O (WATER; mnx:WATER), H2O, charge 0, SMILES [H]O[H]

The same reaction in each source database:
- BiGG LYSARGLEUr (Metabolism (Formation/Degradation) of LysArgLeu): L-Arginine + L-Leucine + L-Lysine = H+ + 2 H2O H2O + Lysyl-Arginyl-Leucine
